hsa-miR-378;hsa-miR-378*
Organism: Homo sapiens
Identifier: MIMAT0000731

Regulation collected from pathway and interaction resources:
IL4 (Interleukin-4) induces transcription of hsa-miR-378;hsa-miR-378* [TransmiR; PMID 22855601]
JUN (Transcription factor Jun) induces transcription of hsa-miR-378;hsa-miR-378* [TransmiR; PMID 25142877]
MYOD1 (Myoblast determination protein 1) induces transcription of hsa-miR-378;hsa-miR-378* [TransmiR; PMID 21471220]
RELA (Transcription factor p65) represses transcription of hsa-miR-378;hsa-miR-378* [TransmiR; PMID 27001906]
RUNX1 (Runt-related transcription factor 1) represses transcription of hsa-miR-378;hsa-miR-378* [TransmiR; PMID 26749280]